Salb-GEM: Amino acids and related molecules
Organism: Streptomyces albus J1074
1 reaction and 1 gene.
The model file names no subsystems; reactions are grouped by the subsystem or pathway that their identifiers have in BiGG, VMH, KEGG or MetaCyc, so a group may be only a fragment of its pathway.

1. isoleucine dehydrogenase (NAD, irreversible) (ILEDHr), EC 1.4.1.9
   H2O + L-Isoleucine + NAD+ ⇌ (S)-3-Methyl-2-oxopentanoate + H+ + NADH + Ammonium  (cytoplasm)
   Genes: XNR_2839
   Note: Included by getModelFromHomology